MNXR180408: Fatty Acid Synthesis (Lumped - assume 18 carbon saturated fatty acid chain)

Reaction: 9 acetyl-CoA (MNXM1104266) [side 1] + 8 ATP (MNXM3) [side 1] + 16 NADPH (MNXM738702) [side 1] = 8 ADP (MNXM40333) [side 2] + 18 Carbon Fatty Acid Chain (MNXM468431) [side 1] + 16 NADP(+) (MNXM5) [side 1] + 9 CoA (MNXM727276) [side 1] + 8 phosphate (MNXM9) [side 1] + 7 H2O (WATER) [side 2]
Not balanced or not checked. Transport between compartments.

The same reaction in each source database:
- ModelSEED rxn33896 (Fatty Acid Synthesis (Lumped - assume 18 carbon saturated fatty acid chain); JM_Cre_178): 8 ATP [outside] + 16 NADPH [outside] + 9 Acetyl-CoA [outside] + 16 H+ [outside] = 7 H2O [inside] + 16 NADP [outside] + 8 ADP [inside] + 8 Phosphate [outside] + 9 CoA [outside] + 18 Carbon Fatty Acid Chain [outside]
